SynGO synapse annotation of Grk3
GO-CAM causal activity model. Organism: Rattus norvegicus.
Rationale: Fig.7: "High-resolution light and electron microscopic localization of beta-ARK immunoreactivity in rat brain" - "Ultrastructurally, betaARK1 and betaARK2 immunoreactivities were present both in association with postsynaptic densities and, presynaptically, within axon terminals (Fig. 7). Postsynaptic and presynaptic localizations of betaARK1 and betaARK2 are both found in various brain regions, with postsynaptic distributions generally predominating. Subcellular distributions within the stiaturn are illustrated to emphasize that the betaARK isozymes may be presynaptic as well as postsynaptic.". Experimental description: - "High-resolution light and electron microscopic localization of @ARK immunoreactivity in rat brain. "

Annotated activities:
1. activity of Grk3 [electron microscopy, immunodetection assay: PMID 1403099]
   occurs in: presynapse (part of striatum) [PMID 1403099]

2. activity of Grk3 [electron microscopy, immunodetection assay: PMID 1403099]
   occurs in: presynapse (part of neocortex) [PMID 1403099]

Gene products: Grk3